# AP-1 complex subunit sigma-3
KEGG ortholog K12395
Symbol: AP1S3

Pathways:
  Lysosome (map04142)
  Human immunodeficiency virus 1 infection (map05170)

Diseases:
  Psoriasis (H01656)

Functional classification:
  KEGG Orthology (KO) > Brite Hierarchies > Protein families: genetic information processing > Membrane trafficking
  Membrane trafficking > Endosome - Golgi transport > Others > AP-1 complex

Genes in model organisms:
  Homo sapiens (human): AP1S3
  Mus musculus (house mouse): Ap1s3
  Rattus norvegicus (rat): Ap1s3
  Danio rerio (zebrafish): ap1s3b, ap1s3a

Cross-references:
  TC: 9.B.278.1

References:
  Setta-Kaffetzi N et al. AP1S3 mutations are associated with pustular psoriasis and impaired Toll-like receptor 3 trafficking. Am J Hum Genet 94:790-7 (2014) doi:10.1016/j.ajhg.2014.04.005
  Boehm M and Bonifacino JS. Adaptins: the final recount. Mol Biol Cell 12:2907-20 (2001) doi:10.1091/mbc.12.10.2907
